SHANK2: pathway-derived functional interactions
Reactome functional interaction network. Organism: Homo sapiens.

- SHANK2 is functionally linked, without direction, to [same complex, shared input] DBNL, DLG2, DLG3, DLG4, DLGAP1, DLGAP2, DLGAP3, DLGAP4, GRM1, GRM5, HOMER1, HOMER2, HOMER3, NLGN1, NLGN2, NLGN3, NLGN4X, NLGN4Y, NRXN1, NRXN2, NRXN3, SHARPIN.